Ligand: TGFBR3
Organism: Homo sapiens
Protein name: Transforming growth factor beta receptor type 3

Receptors in cell-cell communication lists:
FGFR4 (Fibroblast growth factor receptor 4): listed by ICELLNET v2; Growth factor: FGF family; PMID 35922511